Regulon: FMN regulon
Species: Clostridium scindens ATCC 35704
Database: RegPrecise 3
Biological process: Riboflavin biosynthesis
Effector: Flavin mononucleotide
Regulator family: RF00050
Regulog: FMN - Clostridiaceae
Regulator type: RNA regulatory element
Size: 2 genes in 2 operons
Method: comparative genomics reconstruction; positions are relative to the first gene's start codon

Regulated operons:
Operon ribU
  Element: GAAGTCTTTGTGGCA... at -192 (score 91.4)
  ribU (CLOSCI_02942): Substrate-specific component RibU of riboflavin ECF transporter
Operon ribU
  Element: AGAGATTCTTCGGGG... at -142 (score 109.6)
  ribU (CLOSCI_02146): Substrate-specific component RibU of riboflavin ECF transporter
